A lipid-related gene of Homo sapiens (LIPID MAPS Proteome Database).

GO function: catalytic activity (IEA)
GO component: integral component of membrane (IEA)
Domains: Phospholipase D/Transphosphatidylase

The entry described above is PLD5, phospholipase D family, member 5 (Homo sapiens).